Automatic matches of the figure's words to Homo sapiens gene names (unchecked): SMAD4, SMAD5, SMAD1, SMAD2, SMAD3

Caption: Schematic of canonical TGF-β signaling within distinct cell types located in tumor microenvironments. TGF-β predominantly activates a Smad2/3-based pathway in fibroblasts, epithelial, and immune cells (left panel), and in endothelial cells subjected to high TGF-β concentrations (right panel). In contrast, endothelial cells subjected to low TGF-β concentrations activate a Smad1/5/8-based pathway (middle panel). In general, TGF-β in the extracellular space binds either to TβR-III or endoglin, both of which present TGF-β to TβR-II. In some cells, TGF-β can bind directly to TβR-II independent of TβR-III or endoglin expression on the cell membrane. TβR-II bound to TGF-β then recruits, transphosphorylates, and activates the TβR-I isozymes, ALK-5 and ALK-1. Activated TβR-I/ALK-5 or TβR-I/ALK-1 then phosphorylate and activate Smad2/3 or Smad1/5/8, respectively, which then form heteromeric complexes with Smad4 that readily accumulate in the nucleus to regulate changes in gene expression in a cell- and context-specific manner.
Paper: Role of TGF-β and the Tumor Microenvironment During Mammary Tumorigenesis. Molly A. Taylor, et al. Gene Expr. 2011;15(3):117-132. PMC3723115, Figure 2
Pathway figure: Canonical TGFB signaling within distinct cell types located in tumor microenvironments
